# Basic fibroblast growth factor receptor 1 (gene FGFR1, UniProt P11362, HMDBP01450, locus 8p12); also called CD331 antigen, FGFR-1, FLT-2, Fms-like tyrosine kinase 2, Proto-oncogene c-Fgr, bFGF-R-1

Organism: Homo sapiens
Type: enzyme
EC: 2.7.10.1
Location: Membrane; Single-pass type I membrane protein
General function: Involved in protein kinase activity
Specific function: Receptor for basic fibroblast growth factor. Receptor for FGF23 in the presence of KL. A shorter form of the receptor could be a receptor for FGF1 (aFGF)
Domains: Pkinase_Tyr (PF07714), I-set (PF07679)

## Associated metabolites
L-Tyrosine; Heparin; Diacylglycerol

## Gene Ontology
Component: cell part; integral to membrane; intrinsic to membrane; membrane part
Function: protein kinase activity; transmembrane receptor protein tyrosine kinase activity; protein tyrosine kinase activity; protein binding; binding; catalytic activity; fibroblast growth factor receptor activity; transferase activity; transferase activity, transferring phosphorus-containing groups; kinase activity; nucleoside binding; purine nucleoside binding; adenyl nucleotide binding; adenyl ribonucleotide binding; atp binding
Process: protein amino acid phosphorylation; positive regulation of cell proliferation; enzyme linked receptor protein signaling pathway; transmembrane receptor protein tyrosine kinase signaling pathway; regulation of cell proliferation; fibroblast growth factor receptor signaling pathway; metabolic process; biological regulation; regulation of biological process; cellular metabolic process; regulation of cellular process; phosphorus metabolic process; phosphate metabolic process; signaling; signaling pathway; cell surface receptor linked signaling pathway; phosphorylation

## References
PMID 14702039, PMID 15489334, PMID 18083107, PMID 16335952, PMID 17344846, PMID 10454568, PMID 1697263, PMID 10830168, PMID 2162671, PMID 2167437, PMID 2159626, PMID 1722683, PMID 1662973, PMID 1650441, PMID 1846977, PMID 1317750, PMID 7520751, PMID 8074689, PMID 1652059, PMID 1847500, PMID 1379697, PMID 1379698, PMID 9655399, PMID 9949182, PMID 10688839, PMID 12181353, PMID 15034873, PMID 16946300, PMID 17389761, PMID 8752212, PMID 9139660, PMID 11030354, PMID 7874169, PMID 11173846, PMID 12627230, PMID 15001591, PMID 15625620, PMID 15605412, PMID 15845591, PMID 16470795, PMID 16882753, PMID 16764984, PMID 16757108, PMID 16606836, PMID 17154279